Biosynthetic pathway for 2-AG
Endocannabinoid Oxygenation by Cyclooxygenases, Lipoxygenases, and Cytochromes P450: Cross-Talk between the Eicosanoid and Endocannabinoid Signaling Pathways. Carol A. Rouzer, et al. Chem Rev. 2011 Oct 12;111(10):5899-5921. PMC3191732, F2

(a) Biosynthetic pathway for 2-AG. PIP2 containing AA at the sn-2 position is hydrolyzed by PLC to yield DAG and IP3. DAG is then further hydrolyzed by MAG lipase to 2-AG. (b) Biosynthetic pathway for AEA. An arachidonoyl moiety is transferred from the sn-1 position of a phospholipid, in this case PC, to the amino group of PE by NAT. The resulting product NAPE is then hydrolyzed by NAPE-PLD to yield AEA and PA.
